Regulator: LLGL1
Type: protein
Organism: Homo sapiens
Identifier: Q15334
Protein name: Lethal(2) giant larvae protein homolog 1

Targets:
- LLGL1 is a component of Scribble_complex_DLG1-LLGL1_variant (complex). PMID 23397623
- LLGL1 is a component of Scribble_complex_DLG2-LLGL1_variant (complex). PMID 23397623
- LLGL1 is a component of Scribble_complex_DLG3-LLGL1_variant (complex). PMID 23397623
- LLGL1 is a component of Scribble_complex_DLG4-LLGL1_variant (complex). PMID 23397623
- LLGL1 is a component of Scribble_complex_DLG5-LLGL1_variant (complex). PMID 23397623